Organism: Bacillus subtilis (strain 168)

Member: dTDP-glucose 4,6-dehydratase, gene rfbB (BSU37830), UniProt P39630, EC 4.2.1.46
  dTDP-alpha-D-glucose = dTDP-4-dehydro-6-deoxy-alpha-D-glucose + H2O [RHEA:17221] PMID:22960854
  Cofactors: NAD(+)
  Function: Catalyzes the dehydration of dTDP-D-glucose to form dTDP-6-deoxy-D-xylo-4-hexulose via a three-step process involving oxidation, dehydration and reduction.
  Evidence for the pathway: curator inference (PMID:22960854)
Member: Glucose-1-phosphate thymidylyltransferase, gene rmlA (BSU37840), UniProt P39629, EC 2.7.7.24
  dTTP + alpha-D-glucose 1-phosphate + H(+) = dTDP-alpha-D-glucose + diphosphate [RHEA:15225] PMID:22960854
  Cofactors: Mg(2+)
Member: Spore coat polysaccharide biosynthesis protein SpsA, gene spsA (BSU37910), UniProt P39621
  Function: Glycosyltransferase implicated in the synthesis of the spore coat.
Member: Spore coat polysaccharide biosynthesis protein SpsB, gene spsB (BSU37900), UniProt P39622
Member: Spore coat polysaccharide biosynthesis protein SpsC, gene spsC (BSU37890), UniProt P39623
  Cofactors: pyridoxal 5'-phosphate
Member: Spore coat polysaccharide biosynthesis protein SpsD, gene spsD (BSU37880), UniProt P39624, EC 2.3.1.-
Member: Spore coat polysaccharide biosynthesis protein SpsE, gene spsE (BSU37870), UniProt P39625
Member: Spore coat polysaccharide biosynthesis protein SpsF, gene spsF (BSU37860), UniProt P39626
Member: Spore coat polysaccharide biosynthesis protein SpsG, gene spsG (BSU37850), UniProt P39627
  Location: Cell membrane
Member: Spore coat polysaccharide biosynthesis protein SpsK, gene spsK (BSU37820), UniProt P39631
Member: Spore coat polysaccharide biosynthesis protein SpsL, gene spsL (BSU37810), UniProt Q7WY56

Pathway: spore coat polysaccharide biosynthesis (spore coat biogenesis) in Bacillus subtilis (strain 168).
